Curated chemical-gene interactions, Comparative Toxicogenomics Database
Organism: Mus musculus

Interactions in context:
- the compound inhibits the reaction [TNF protein results in decreased expression of RETN mRNA] (PMID 18369347)

Compound: S,S'-1,4-phenylene-bis(1,2-ethanediyl)bis-isothiourea (MeSH C118852)
